Organism: Homo sapiens
Source: OmniPath curated transcription factor targets

Targets, with the resources that list them (1):
- APELA (apelin receptor early endogenous ligand): KEGG

Transcription factor: SERPINE1 (serpin family E member 1)
